# ZW10 (zw10 kinetochore protein)

Organism: Homo sapiens
Source: PhosphoSitePlus regulatory sites

Modified sites with a known effect (1):
- S12 phosphorylation: VTEVLAHsGRLEKED | function: molecular association, regulation; intracellular localization | process: cell cycle regulation; cytoskeletal reorganization | protein binding: ZWINT (disrupted); Mad1 (disrupted); Mad2 (disrupted) | PMID 38402459

Protein type: Cell cycle regulation
UniProt: O43264
